# Dixdc1 (DIX domain containing 1)

Organism: Mus musculus
Source: PhosphoSitePlus regulatory sites

Modified sites with a known effect (1):
- S250 phosphorylation: CSSLTSPsPIHSAKS | function: molecular association, regulation | process: cell motility, altered; cytoskeletal reorganization | protein binding: NDEL1 (induced) | note: DIXDC1/NDEL1/DISC1 complex | PMID 20624590

Protein type: Cell adhesion; Cell development/differentiation
UniProt: Q80Y83
